# Phosphatidylethanolamine Biosynthesis PE(13D5/11D5) (SMP0030341, PW031223)

Organism: Homo sapiens
Category: Metabolite Pathway / Metabolic

## Description
Phosphatidylethanolamines (PE) are a class of phospholipids that incorporate a phosphoric acid headgroup into a diacylglycerol backbone. They are the second most abundant phospholipid in eukaryotic cell membranes, and contrary to phosphatidylcholine, it is concentrated with phosphatidylserine in the cell membrane's inner leaflet. In Homo sapiens, there exist two phosphatidylethanolamine biosynthesis pathways. In the visualization, all enzymes that are dark green in colour are membrane-localized. The first pathway synthesizes phosphatidylethanolamine from ethanolamine via the Kennedy pathway. First, the cytosol-localized enzyme choline/ethanolamine kinase catalyzes the conversion of choline into phosphocholine. Second, choline-phosphate cytidylyltransferase, localized to the endoplasmic reticulum membrane, catalyzes the conversion of phosphocholine to CDP-choline. Last, choline/ethanolaminephosphotransferase catalyzes phosphatidylcholine biosynthesis from CDP-choline. It requires either magnesium or manganese ions as cofactors. Phosphatidylethanolamine is also synthesized from phosphatidylserine at the mitochondrial inner membrane by phosphatidylserine decarboxylase. Phosphatidylserine, itself, is synthesized using a base-exchange reaction with phosphatidylcholine. This reaction is catalyzed by phosphatidylserine synthase which is located in the endoplasmic reticulum membrane.

## Proteins
Phosphatidylserine synthase 1 (PTDSS1, P48651); Phosphatidylserine decarboxylase proenzyme (PISD, Q9UG56); Ethanolamine-phosphate cytidylyltransferase (PCYT2, Q99447); Choline/ethanolaminephosphotransferase 1 (CEPT1, Q9Y6K0); Choline kinase alpha (CHKA, P35790)

## Metabolites
Adenosine diphosphate; Adenosine triphosphate; CDP-Ethanolamine; Carbon dioxide; Choline; Cytidine monophosphate; Cytidine triphosphate; DG(13D5/11D5/0:0); Ethanolamine; Hydrogen Ion; L-Serine; O-Phosphoethanolamine; PC(13D5/11D5); PE(13D5/11D5); PS(13D5/11D5); Pyrophosphate

## Reactions and transport
1. Ethanolamine + Adenosine triphosphate => Adenosine diphosphate + Hydrogen Ion + O-Phosphoethanolamine; enzyme: Choline kinase alpha (CHKA); EC 2.7.1.82
2. Cytidine triphosphate + O-Phosphoethanolamine => CDP-Ethanolamine + Pyrophosphate; enzyme: Ethanolamine-phosphate cytidylyltransferase (PCYT2); EC 2.7.7.14
3. CDP-Ethanolamine + DG(13D5/11D5/0:0) => Cytidine monophosphate + PE(13D5/11D5); enzyme: Choline/ethanolaminephosphotransferase 1 (CEPT1)
4. PC(13D5/11D5) + L-Serine => PS(13D5/11D5) + Choline; enzyme: Phosphatidylserine synthase 1 (PTDSS1); EC 2.7.8.-
5. PS(13D5/11D5) => PE(13D5/11D5) + Carbon dioxide; enzyme: Phosphatidylserine decarboxylase proenzyme (PISD)

## Linked pathways
Phosphatidylcholine Biosynthesis via PC(13D5/11D5)

## References
PMID 22791820, PMID 10893425, PMID 19915674, PMID 1618328, PMID 16554811, PMID 15489334, PMID 9083101, PMID 14702039